microRNA: hsa-miR-635
Species: Mus musculus
Database: miRTarBase
Content: experimentally tested microRNA to target interactions; genes are those of the organism named

Weak evidence from HITS-CLIP聽, PMID 24038734 (1):
Pxdn
